Gastrointestinal
Organism: Homo sapiens
Source: UniProt tissue, tissue

Members (6):
1. ATP2C2, B3GALT5, COLCA1, DEFA5, RASD1, YBX2